Organism: Pseudomonas aeruginosa PAO1
Location: Cytoplasmic
General function: regulation of transcription, DNA-templated
Specific function: DNA binding, sequence-specific DNA binding transcription factor activity, sequence-specific DNA binding

Protein: probable transcriptional regulator (PA3094)